GINS3: pathway-derived functional interactions
Reactome functional interaction network. Organism: Homo sapiens.

- GINS3 is acted on by [expression control] SRF.
- GINS3 is functionally linked, without direction, to [same complex, shared input] CDC45, GINS1, GINS2, GINS4, MCM2, MCM3, MCM4, MCM5, MCM6, MCM7.